Transcriptomic signatures reveal a shift towards an anti-inflammatory gene expression profile but also the induction of type I and type II interferon signaling networks through aryl hydrocarbon receptor activation in murine macrophages
Transcriptomic signatures reveal a shift towards an anti-inflammatory gene expression profile but also the induction of type I and type II interferon signaling networks through aryl hydrocarbon receptor activation in murine macrophages. Johannes R. Schmidt, et al. Front Immunol. 2023;14:1156493. PMC10242070, F5

Proposed model for the modulation of PAMP-induced Mϕ activation through AhR ligand exposure. After entering the cytoplasm, AhR ligands such as BaP or I3C bind to a complex of several proteins, containing AhR, HSP90, XAP2, P23, and Src. AhR ligand binding induces a conformational change in this protein complex resulting in translocation of the whole complex into the nucleus where it is degraded to release the AhR molecule. Inside the nucleus, AhR associates with the Aryl hydrocarbon nuclear translocator (ARNT) and binds to the Aryl hydrocarbon response element (AHRE) in the promotor region of target genes, i.e., Cyp1a1, Cyp1a2, Cyp1b1, inducing their transcriptional activity (➪ canonical, genomic targets). This study confirms or suggest the expressional activation of several key immune genes, i.e., Il21r, Irf1, but also Spint1, Slpi, and Ido2 as putative AHRE motif-possessing canonical targets. In the cytoplasm, the AhR complex included src tyrosine kinase phosphorylates STAT3 leading to its dimerization and nuclear translocation. In the nucleus STAT3 binds to a response element in the Il10 promotor, and thus inducing IL-10 production (). This is the most prominent non-canonical AhR-dependent pathway. If IL-10 is secreted, it exerts autocrine and paracrine anti-inflammatory effects, leading to the suppression of gene expression of proinflammatory cytokines, i.e., Il1b, Tnfa, Il12a/b. Further, this study suggests the AhR-dependent expressional induction of key immune genes for Mϕ activation, such as Il12rb1, Fcgr1, Cd84, that do possess an AHRE motif and thus, are regulated by non-canonical or secondary mechanisms. Of note, from several expressional profiles it is anticipated that the transcriptional activation of type I (IFN-α, IFN-β) and type II (IFN-γ) interferons is regulated by AhR via so far unknown molecular mechanisms possibly including both canonical and non-canonical pathways. Gene expressional profiles and bioinformatic approaches suggest an autocrine/paracrine effect of secreted interferons partly explaining the here presented results. Solid lines ⟹ known mechanisms covered in the figure; dashed lines ⟹ known mechanisms not covered in the figure; dotted line ⟹ unkown mechanisms. Boxes indicate genes expressionally induced in the study.

Possible Homo sapiens genes, matched automatically to the figure's text: AHR, STAT3, TLR9, SPINT1, IRF1, IDO2, TLR5, IRF5, IRF3, IRF7, ARNT, CD84, CYP1A1, CYP1B1, CYP1A2, IL21R, STAT4, CASP1, RUNX3, FCGRT
